Pathway figure: Model of HOG activation by heat-shock
Paper: Heat-stress triggers MAPK crosstalk to turn on the hyperosmotic response pathway. Paula Dunayevich, et al. Sci Rep. 2018;8:15168. PMC6181916, F6
Automatic matches of the figure's words to Homo sapiens gene names (unchecked): COL2A1, MAPKAP1, BUB1B

Caption: Model of HOG activation by heat-shock. Heat-shock stimulates glycerol efflux by at least two paths. One, independent of the glycerolporin Fps1, might be directly through the phospholipid bilayer. The other, Fps1-dependent, requires the activation of the CWI Pkc1-Slt2 pathway. Efflux increases when there is a large chemical gradient driving glycerol out, which happens when yeast grow in high osmolarity medium. Glycerol efflux causes reduced turgor pressure what in turn stimulates the Sln1 branch (Ssk1) of HOG. Activated Hog1 induces gene expression (PSTL1-YFP) and glycerol synthesis, which maintains a high chemical gradient, closing the circle.
